Protein complexes predicted from mass spectrometry experiments, hu.MAP 3.0, confidence level 2 of 6 (1 is the highest)
Organism: Homo sapiens

Complex 05748.1: PRPF40A, ZRANB2, TRA2B, SRSF11, SRRM1, SRRM2
Complex 05749.1: SLIT3, HOXC6, CCL3, ENPP2, BEX4, HS3ST3B1
Complex 05750.1: TTI1, IPO13, PGM3, FPR1, ATM, BRAT1, DYM, CCDC42, XPO7
Complex 05751.1: CYB5R2, RNF115
Complex 05752.1: SMAP1, NPW
Complex 05753.1: CCR6, RMND1
Complex 05754.1: RYK, PCDH1, ADGRA3, ADGRA2, ULBP2
Complex 05755.1: TUBB4B, NUBPL, NUBP2
Complex 05756.1: FLNC, HSPB7
Complex 05757.1: HNRNPA2B1, HNRNPA3, HNRNPA0, HNRNPD
Complex 05758.1: RBM47, PTBP3, RBMS1, PUM1, SZRD1, PUM2, UPF1
Complex 05759.1: AFG2B, CINP, AIRIM
Complex 05760.1: DCN, CHSY1
Complex 05761.1: FKBP2, TMEM131
Complex 05762.1: PTPRA, PTPRE, CYB561, FIBCD1, ASNSD1, SELENOK
Complex 05763.1: STRN3, FILIP1
Complex 05764.1: CTAG2, ASMTL
Complex 05765.1: LRRN2, XIAP, BIRC2, DIABLO
Complex 05766.1: NEMP2, TSPAN12, CHRNA4, LMBR1L, TMEM117, GPR27
Complex 05767.1: VWA5A, CREBZF
Complex 05768.1: NR1D1, ACSM3, SPSB2, TLR10
Complex 05769.1: PTPN21, RHPN1, KLHL11
Complex 05770.1: VEGFD, UBR4, ABHD10, KCMF1
Complex 05771.1: PDPN, SLC38A7
Complex 05772.1: Q8IV35, SAMD11, L3MBTL1
Complex 05773.1: IFI30, DAPK1, TJP1
Complex 05774.1: MAN2B1, PPT2
Complex 05775.1: HTRA2, HBP1, SKI, CRIPTO, YPEL5, RANBP10, MAEA, ARMC8, RANBP9, GDF15, WDR26, RMND5A, SPON1, GID8, MKLN1, PRG3, INSL6
Complex 05776.1: F9, OC90, PIP4P2
Complex 05777.1: Q96L11, ACSL6
Complex 05778.1: OSM, TRPM3
Complex 05779.1: POLA1, MAD2L1, POLA2, PRMT2IP
Complex 05780.1: TP53BP1, USP28
Complex 05781.1: NSF, PRAG1, NAPG
Complex 05782.1: HMGN2, HOGA1, KLHL36, PACRG
Complex 05783.1: PRSS8, IL27RA, SLC38A5
Complex 05784.1: TIMM23, SPTLC1, ICMT, CPT1A, CLCN7, SEC61B, SEC61A1, TAP1, MICOS13, LPCAT2, LPCAT1, SLC38A5, FAR1, SLC39A7, SLC67A1, SLC35E1, MIMS1, TMEM209, VKORC1, TMEM70, SPNS1, SLC25A19, TECR, CISD1, SLC7A11, HIGD1A, SLC5A6
Complex 05785.1: DDX3Y, SERBP1
Complex 05786.1: TEAD1, YAP1, TEAD4, TEAD2, WWTR1, AMOTL2
Complex 05787.1: TUBB4A, IRAK1, TUBA4A, NME3, TUBB2A, TUBA1A, TUBA1C, TCP11L1, GGT7
